MNXR164953: reaction in the MetaNetX namespace

Reaction: a [histone H3] N6-methyl-L-lysine-79 (MNXM1089751) + S-adenosyl-L-methionine (MNXM1363767) = a [histone H3] N6,N6-dimethyl-L-lysine-79 (MNXM1089752) + S-adenosyl-L-homocysteine (MNXM1102167) + H(+) (MNXM1)
Mass and charge balanced.

The same reaction in each source database:
- MetaCyc RXN-20608: S-adenosyl-L-methionine + a [histone H3] N6-methyl-L-lysine-79 => S-adenosyl-L-homocysteine + a [histone H3] N6,N6-dimethyl-L-lysine-79 + H+
